Paspaline B
KEGG compound C20587

Properties
Formula: C28H37NO3
Exact mass: 435.2773
Mol weight: 435.60

Reactions
Paspaline B + NADPH + H+ + Oxygen <=> 12-Demethyl-11,12-dehydropaspaline + NADP+ + H2O + Formate (R10356, EC 1.14.13.-)
Paspaline + 2 NADPH + 2 H+ + 2 Oxygen <=> Paspaline B + 2 NADP+ + 3 H2O (R10371, EC 1.14.13.-)
Paspaline B <=> Terpendole G (R10372)

Pathways
Indole diterpene alkaloid biosynthesis (map00403)
Biosynthesis of secondary metabolites (map01110)

Cross-references
PubChem: 172232324
ChEBI: 181376
